Organism: Synechococcus elongatus (strain ATCC 33912 / PCC 7942 / FACHB-805) (Anacystis nidulans R2)

Member: Magnesium-chelatase subunit ChlD, gene chlD (Synpcc7942_2274), UniProt O07345, EC 6.6.1.1
  protoporphyrin IX + Mg(2+) + ATP + H2O = Mg-protoporphyrin IX + ADP + phosphate + 3 H(+) [RHEA:13961]
  Function: Involved in chlorophyll biosynthesis; introduces a magnesium ion into protoporphyrin IX to yield Mg-protoporphyrin IX.
Member: Glutamyl-tRNA reductase, gene hemA (Synpcc7942_0504), UniProt Q31QY3, EC 1.2.1.70
  (S)-4-amino-5-oxopentanoate + tRNA(Glu) + NADP(+) = L-glutamyl-tRNA(Glu) + NADPH + H(+) [RHEA:12344]
  Evidence for the pathway: by sequence model
Member: Porphobilinogen deaminase, gene hemC (Synpcc7942_0967), UniProt Q31PM2, EC 2.5.1.61
  4 porphobilinogen + H2O = hydroxymethylbilane + 4 NH4(+) [RHEA:13185]
  Cofactors: dipyrromethane
  Function: Tetrapolymerization of the monopyrrole PBG into the hydroxymethylbilane pre-uroporphyrinogen in several discrete steps.
  Evidence for the pathway: by sequence model
Member: Glutamate-1-semialdehyde 2,1-aminomutase, gene hemL (Synpcc7942_0645), UniProt Q31QJ2, EC 5.4.3.8
  (S)-4-amino-5-oxopentanoate = 5-aminolevulinate [RHEA:14265]
  Cofactors: pyridoxal 5'-phosphate
  Location: Cytoplasm
  Evidence for the pathway: by sequence model

Pathway: chlorophyll biosynthesis (porphyrin-containing compound metabolism) in Synechococcus elongatus (strain ATCC 33912 / PCC 7942 / FACHB-805) (Anacystis nidulans R2).
